RHEA:82283: a ganglioside Ac-O-9-GT3 (d18:1(4E)) + UDP-N-acetyl-alpha-D-galactosamine = a ganglioside Ac-O-9-GT2 (d18:1(4E)) + UDP + H(+)

Left side:
- a ganglioside Ac-O-9-GT3 (d18:1(4E)) [α-N-acetyl-9-O-acetylneuraminosyl-(2→8)-N-acetyl-α-neuraminosyl-(2→8)-N-acetyl-α-neuraminosyl-(2→3)-β-D-galactosyl-(1→4)-β-D-glucosyl-(1↔1')-ceramide(d18:1(4E))(3−)]: CHEBI:142350; formula C66H106N4O38R, charge -3; SMILES *C(=O)N[C@@H](CO[C@@H]1O[C@H](CO)[C@@H](O[C@@H]2O[C@H](CO)[C@H](O)[C@H](O[C@]3(C(=O)[O-])C[C@H](O)[C@@H](NC(C)=O)[C@H]([C@H](O)[C@@H](CO)O[C@]4(C(=O)[O-])C[C@H](O)[C@@H](NC(C)=O)[C@H]([C@H](O)[C@@H](CO)O[C@]5(C(=O)[O-])C[C@H](O)[C@@H](NC(C)=O)[C@H]([C@H](O)[C@H](O)COC(C)=O)O5)O4)O3)[C@H]2O)[C@H](O)[C@H]1O)[C@H](O)/C=C/CCCCCCCCCCCCC
- UDP-N-acetyl-alpha-D-galactosamine [UDP-N-acetyl-α-D-galactosamine(2−)]: CHEBI:67138; formula C17H25N3O17P2, charge -2; SMILES CC(=O)N[C@H]1[C@@H](OP(=O)([O-])OP(=O)([O-])OC[C@H]2O[C@@H](n3ccc(=O)[nH]c3=O)[C@H](O)[C@@H]2O)O[C@H](CO)[C@H](O)[C@@H]1O
Right side:
- a ganglioside Ac-O-9-GT2 (d18:1(4E)) [ganglioside Ac-O-9-GT2 (d18:1(4E))(3−)]: CHEBI:232166; formula C74H119N5O43R, charge -3; SMILES *C(=O)N[C@@H](CO[C@@H]1O[C@H](CO)[C@@H](O[C@@H]2O[C@H](CO)[C@H](O[C@@H]3O[C@H](CO)[C@H](O)[C@H](O)[C@H]3NC(C)=O)[C@H](O[C@]3(C(=O)[O-])C[C@H](O)[C@@H](NC(C)=O)[C@H]([C@H](O)[C@@H](CO)O[C@]4(C(=O)[O-])C[C@H](O)[C@@H](NC(C)=O)[C@H]([C@H](O)[C@@H](CO)O[C@]5(C(=O)[O-])C[C@H](O)[C@@H](NC(C)=O)[C@H]([C@H](O)[C@H](O)COC(C)=O)O5)O4)O3)[C@H]2O)[C@H](O)[C@H]1O)[C@H](O)/C=C/CCCCCCCCCCCCC
- UDP [UDP(3−)]: CHEBI:58223; formula C9H11N2O12P2, charge -3; SMILES O=c1ccn([C@@H]2O[C@H](COP(=O)([O-])OP(=O)([O-])[O-])[C@@H](O)[C@H]2O)c(=O)[nH]1
- H(+) [hydron]: CHEBI:15378; formula H, charge 1; SMILES [H+]
Reaction SMILES (left to right): *C(=O)N[C@@H](CO[C@@H]1O[C@H](CO)[C@@H](O[C@@H]2O[C@H](CO)[C@H](O)[C@H](O[C@]3(C(=O)[O-])C[C@H](O)[C@@H](NC(C)=O)[C@]([H])([C@H](O)[C@@H](CO)O[C@]4(C(=O)[O-])C[C@H](O)[C@@H](NC(C)=O)[C@]([H])([C@H](O)[C@@H](CO)O[C@]5(C(=O)[O-])C[C@H](O)[C@@H](NC(C)=O)[C@]([H])([C@H](O)[C@H](O)COC(C)=O)O5)O4)O3)[C@H]2O)[C@H](O)[C@H]1O)[C@H](O)/C=C/CCCCCCCCCCCCC.CC(=O)N[C@H]1[C@@H](OP(=O)([O-])OP(=O)([O-])OC[C@H]2O[C@@H](N3C=CC(=O)NC3=O)[C@H](O)[C@@H]2O)O[C@H](CO)[C@H](O)[C@@H]1O>>*C(=O)N[C@@H](CO[C@@H]1O[C@H](CO)[C@@H](O[C@@H]2O[C@H](CO)[C@H](O[C@@H]3O[C@H](CO)[C@H](O)[C@H](O)[C@H]3NC(C)=O)[C@H](O[C@]3(C(=O)[O-])C[C@H](O)[C@@H](NC(C)=O)[C@]([H])([C@H](O)[C@@H](CO)O[C@]4(C(=O)[O-])C[C@H](O)[C@@H](NC(C)=O)[C@]([H])([C@H](O)[C@@H](CO)O[C@]5(C(=O)[O-])C[C@H](O)[C@@H](NC(C)=O)[C@]([H])([C@H](O)[C@H](O)COC(C)=O)O5)O4)O3)[C@H]2O)[C@H](O)[C@H]1O)[C@H](O)/C=C/CCCCCCCCCCCCC.O=C1C=CN([C@@H]2O[C@H](COP(=O)([O-])OP(=O)([O-])[O-])[C@@H](O)[C@H]2O)C(=O)N1.[H+]
Status: preliminary, chemically balanced.
Comment: B4GALNT1 catalyzes the transfer of GalNAc to GT3 producing GT2, it could also use the acetylated GT3 (Ac-O-9-GT3) as substrate and produce the acetylated GT2 (Ac-O-9-GT2).
Specific form of: a ganglioside Ac-O-9-GT3 + UDP-N-acetyl-alpha-D-galactosamine = a ganglioside Ac-O-9-GT2 + UDP + H(+) (RHEA:82287)
